MNXR168074: reaction in the MetaNetX namespace

Reaction: decanoyl-[ACP] + carboxyacetyl-[acyl-carrier protein] = 3-oxododecanoyl-[ACP] + holo-[ACP] + CO2
Not balanced or not checked.
Compounds:
- decanoyl-[ACP] (MNXM1091251; rheaG:9640)
- carboxyacetyl-[acyl-carrier protein] (MNXM731937; chebi:17330), C3H3O3S*, charge 0, SMILES [*]SC(=O)CC(=O)O
- 3-oxododecanoyl-[ACP] (MNXM1091252; rheaG:9641)
- holo-[ACP] (MNXM1091285; rheaG:9685)
- CO2 (MNXM13; chebi:16526), CO2, charge 0, SMILES O=C=O

The same reaction in each source database:
- Rhea 41868: decanoyl-[ACP] + malonyl-[ACP] + H(+) = 3-oxododecanoyl-[ACP] + holo-[ACP] + CO2
